An enzyme

Reaction
acetyl-CoA + a beta-D-galactoside = CoA + a 6-acetyl-beta-D-galactoside

Reactions in KEGG
Acetyl-CoA + beta-D-Galactoside <=> CoA + 6-Acetyl-beta-D-galactoside (R02616)

Substrates
acetyl-CoA; beta-D-galactoside

Products
CoA; 6-acetyl-beta-D-galactoside

This enzyme is galactoside O-acetyltransferase.
EC 2.3.1.18
Class: Transferases > Acyltransferases > Transferring groups other than aminoacyl groups
Systematic name: acetyl-CoA:beta-D-galactoside 6-acetyltransferase
Also called: thiogalactoside acetyltransferase; galactoside acetyltransferase; thiogalactoside transacetylase

Comment
Acts on thiogalactosides and phenylgalactoside.

Orthologs
galactoside O-acetyltransferase (lacA, K00633): E. coli lacA

History
EC 2.3.1.18 created 1965

References
ZABIN I. CRYSTALLINE THIOGALACTOSIDE TRANSACETYLASE. J Biol Chem 238:3300-6 (1963) PMID:14085376
ZABIN I et al. Thiogalactoside transacetylase. J Biol Chem 237:253-7 (1962) PMID:14009486
